RHEA:81439: 2-(methylsulfanyl)ethanol + AH2 = ethene + methanethiol + A + H2O

Left side:
- 2-(methylsulfanyl)ethanol [2-methylthioethanol]: CHEBI:63861; formula C3H8OS, charge 0; SMILES CSCCO
- AH2 [hydrogen donor]: CHEBI:17499; formula H2R, charge 0; SMILES [H]*[H]
Right side:
- ethene: CHEBI:18153; formula C2H4, charge 0; SMILES C=C
- methanethiol: CHEBI:16007; formula CH4S, charge 0; SMILES CS
- A [hydrogen acceptor]: CHEBI:13193; formula R, charge 0; SMILES *
- H2O [water]: CHEBI:15377; formula H2O, charge 0; SMILES O
Reaction SMILES (left to right): CSCCO.[H]*[H]>>C=C.CS.*.[H]O[H]
Status: approved, chemically balanced.

Enzymes curated in Swiss-Prot (3 proteins, 1 organisms):
- Rhodospirillum rubrum (strain ATCC 11170 / ATH 1.1.1 / DSM 467 / LMG 4362 / NCIMB 8255 / S1): marH, Methylthio-alkane reductase iron protein (Q2RW96; physiological direction left-to-right; experimental; PMID:32855335); marD, Methylthio-alkane reductase catalytic subunit alpha (Q2RW97; physiological direction left-to-right; experimental; PMID:32855335); marK, Methylthio-alkane reductase catalytic subunit beta (Q2RW98; physiological direction left-to-right; experimental; PMID:32855335)

Literature: PMID:32855335
